Possible Homo sapiens genes, matched automatically to the figure's text: TGFBI, LAP, TGFBR1, TGFBR3, TGFBR2, PTEN, ZEB1, CDH2

Caption: a In normal cells, the secretion of TGFBI into the ECM leads to competition between TGFBI and latent TGFβ1 (ECM-sequestered) for the binding of αvβ3/5 integrins. TGFBI-αvβ3/5 binding activates the tumor suppressor PTEN (dotted arrow; uncharacterized mechanism), suppressing AKT activation. This binding also prevents excess conversion of latent TGFβ1 into active TGFβ1, thereby modulating endocytosis of active TGFβ1 and its receptors, and maintaining homeostasis. b In NPC, miR-449b is overexpressed and downregulates TGFBI expression. Consequently, with less TGFBI in the ECM, this facilitates PTEN inhibition, as well as increased binding of latent TGFβ1 to αvβ3/5 integrins (via its LAP domain), promoting the release of active TGFβ1. As more active TGFβ1 binds to its receptors, it becomes internalized, resulting in increased activation of both canonical and noncanonical TGFB signaling, as demonstrated by the EMT-like phenotype acquired by the cells, as well as activation of AKT; two features known to be involved in chemoresistance
Paper: Dysregulation of the MiR-449b target TGFBI alters the TGFβ pathway to induce cisplatin resistance in nasopharyngeal carcinoma. Pierre-Antoine Bissey, et al. Oncogenesis. 2018 May;7(5):40. PMC5966388, F6
Pathway figure: Dysregulation of the MiR-449b target TGFBI alters the TGFB pathway to induce cisplatin resistance in nasopharyngeal carcinoma
